SynGO synapse annotation of ARHGAP22
GO-CAM causal activity model. Organism: Homo sapiens.
Rationale: 17/11/2017 Pim Fig.5: "RhoGAP2 increases the number of synapses and the accumulation of endogenous synaptic proteins." Fig.6: "The IL1RAPL1/PTPδ complex recruits RhoGAP2 to synapses." Fig.7: "Dendritic spine number and morphology of hippocampal neurons are regulated by RhoGAP2.". Experimental description: RhoGAP2 was over-expressed in rat hippocampal neurons Literal form M&M "Cell culture, transfection, staining and quantification of primary rat hippocampal neurons Low-density hippocampal neuronal cultures were prepared from E18-E19 rat hippocampi as previously described with minor modifications" 17/11/2017 Pim - Species of the over-expressed protein is not explicitly stated in the paper. Personal communication with the auhors: "The cDNA for RhoGAP2 was from human"
Gene products: ARHGAP22

Annotated activities:
1. activity of ARHGAP22 [cell-based assay, confocal microscopy, over expression analysis: PMID 21926414]
   part of: regulation of postsynapse organization (occurs in glutamatergic synapse (part of hippocampal formation)) [PMID 21926414]